Organism: Chlamydia abortus (strain DSM 27085 / S26/3) (Chlamydophila abortus)

Sub-pathway: riboflavin from 2-hydroxy-3-oxobutyl phosphate and 5-amino-6-(D-ribitylamino)uracil
Step 1 of 2: 6,7-dimethyl-8-ribityllumazine synthase, gene ribH (CAB862), UniProt Q5L4Z3, EC 2.5.1.78
  (2S)-2-hydroxy-3-oxobutyl phosphate + 5-amino-6-(D-ribitylamino)uracil = 6,7-dimethyl-8-(1-D-ribityl)lumazine + phosphate + 2 H2O + H(+) [RHEA:26152]
  Evidence for the pathway: by sequence model

Pathway: riboflavin biosynthesis (cofactor biosynthesis) in Chlamydia abortus (strain DSM 27085 / S26/3) (Chlamydophila abortus).
